One subsystem of rhto, a genome-scale metabolic model of Rhodotorula toruloides: 22 reactions and 28 genes.

reaction | equation | compartment | EC | gene rule | PMID
galactokinase | ATP + D-galactose -> ADP + alpha-D-galactose 1-phosphate + H+ | cytoplasm | 2.7.1.6 | RHTO_05737 | -
galactose-1-phosphate uridylyltransferase | alpha-D-galactose 1-phosphate + H+ + UTP -> diphosphate + UDP-D-galactose | cytoplasm | 2.7.7.12 | RHTO_06405 | -
UDPglucose 4-epimerase | UDP-D-glucose <-> UDP-D-galactose | cytoplasm | 5.1.3.2, 5.1.3.3 | RHTO_00391 or RHTO_03041 | -
UDPglucose--hexose-1-phosphate uridylyltransferase | alpha-D-galactose 1-phosphate + UDP-D-glucose <-> D-glucose 1-phosphate + UDP-D-galactose | cytoplasm | 2.7.7.12 | RHTO_06405 | -
phosphoglucomutase | D-glucose 6-phosphate <-> D-glucose 1-phosphate | cytoplasm | 5.4.2.2 | RHTO_07820 | -
UTP-glucose-1-phosphate uridylyltransferase | D-glucose 1-phosphate + H+ + UTP <-> diphosphate + UDP-D-glucose | cytoplasm | 2.7.7.9 | RHTO_06551 | -
hexokinase (D-fructose:ATP) | ATP + D-fructose -> ADP + D-fructose 6-phosphate + H+ | cytoplasm | 2.7.1.1 | RHTO_06072 or RHTO_06870 | -
glucose-6-phosphate isomerase | D-glucose 6-phosphate <-> D-fructose 6-phosphate | cytoplasm | 5.3.1.9 | RHTO_04058 | -
glutamine-fructose-6-phosphate transaminase | D-fructose 6-phosphate + L-glutamine -> alpha-D-glucosamine 6-phosphate + L-glutamate | cytoplasm | 2.6.1.16 | RHTO_02328 or RHTO_02329 | -
N-acetylglucosamine-6-phosphate synthase | acetyl-CoA + alpha-D-glucosamine 6-phosphate <-> CoA + H+ + N-acetyl-D-glucosamine 6-phosphate | cytoplasm | 2.3.1.4 | RHTO_04876 | -
phosphoacetylglucosamine mutase | N-acetyl-D-glucosamine 6-phosphate <-> N-acetyl-alpha-D-glucosamine 1-phosphate | cytoplasm | 5.4.2.3 | RHTO_01639 | -
UDP-N-acetylglucosamine diphosphorylase | H+ + N-acetyl-alpha-D-glucosamine 1-phosphate + UTP <-> diphosphate + UDP-N-acetyl-alpha-D-glucosamine | cytoplasm | 2.7.7.23 | RHTO_00287 | -
chitin synthase | UDP-N-acetyl-alpha-D-glucosamine -> chitin + H+ + UDP | cytoplasm | 2.4.1.16 | RHTO_00133 or RHTO_00456 or RHTO_02459 or RHTO_03900 or RHTO_03942 or RHTO_06603 or RHTO_07316 or RHTO_07980 | -
chitin deacetylase | chitin [cytoplasm] + H2O [cytoplasm] -> acetate [cytoplasm] + chitosan [cell envelope] + H+ [cytoplasm] | several | 3.5.1.41 | RHTO_07259 | -
phosphoglucosamine mutase | alpha-D-glucosamine 1-phosphate <-> alpha-D-glucosamine 6-phosphate | cytoplasm | 5.4.2.3 | RHTO_01639 | -
mannose-6-phosphate isomerase | D-mannose 6-phosphate <-> D-fructose 6-phosphate | cytoplasm | 5.3.1.8 | RHTO_04622 | -
hexokinase (D-glucose:ATP) | ATP + D-glucose -> ADP + D-glucose 6-phosphate + H+ | cytoplasm | 2.7.1.1, 2.7.1.2 | RHTO_06072 or RHTO_06870 | -
hexokinase (D-mannose:ATP) | ATP + D-mannose -> ADP + D-mannose 6-phosphate + H+ | cytoplasm | 2.7.1.1 | RHTO_06072 or RHTO_06870 | -
phosphomannomutase | D-mannose 1-phosphate <-> D-mannose 6-phosphate | cytoplasm | 5.4.2.8 | RHTO_04193 | -
mannose-1-phosphate guanylyltransferase | D-mannose 1-phosphate + GTP + H+ -> diphosphate + GDP-alpha-D-mannose | cytoplasm | 2.7.7.13 | RHTO0S_05e02982g or RHTO_02463 | -
phosphopentomutase | alpha-D-ribose 1-phosphate(2-) <-> ribose-5-phosphate | cytoplasm | 5.4.2.2, 5.4.2.7 | RHTO_01766 or RHTO_07820 | -
ATP:D-glucosamine 6-phosphotransferase | D-glucosamine + ATP -> ADP + alpha-D-glucosamine 6-phosphate + H+ | cytoplasm | 2.7.1.1 | RHTO_06072 or RHTO_06870 | -

Genes: RHTO_07259, RHTO_00133, RHTO_00456, RHTO_02459, RHTO_03900, RHTO_03942, RHTO_06603, RHTO_07316, RHTO_07980, RHTO_05737, RHTO_06405, RHTO_04058, RHTO_02328, RHTO_02329, RHTO_06072, RHTO_06870, RHTO0S_05e02982g, RHTO_02463, RHTO_04622, RHTO_04876, RHTO_01639, RHTO_07820, RHTO_04193, RHTO_01766, RHTO_00287, RHTO_00391, RHTO_03041, RHTO_06551

Subsystem: Amino sugar and nucleotide sugar metabolism